Organism: Homo sapiens
Source: HGNC, mainclass

Members (7):
1. 2, C3, C4A, C4B, C5, CD109, CPAMD8

Category: C3 and PZP like, alpha-2-macroglobulin domain containing